MNXR94852: Transport of 3aib D into mitochondria

Reaction: (R)-3-amino-2-methylpropanoate [side 1] = (R)-3-amino-2-methylpropanoate [side 2]
Mass and charge balanced. Transport between compartments.

The same reaction in each source database:
- BiGG 3AIB_Dtm (Transport of 3aib D into mitochondria): D-3-Amino-isobutanoate [mitochondrion] = D-3-Amino-isobutanoate [cytosol]
- BiGG D_3AIBt (D-3-amino-isobutyrate transport): D-3-Amino-isobutanoate [extracellular] = D-3-Amino-isobutanoate [cytosol]
- BiGG EX_3aib__D_e (D-3-Amino-isobutanoate exchange): D-3-Amino-isobutanoate [model boundary] = D-3-Amino-isobutanoate [extracellular]
- VMH 3AIB_Dtm: D-3-Amino-isobutanoate [cytosol] => D-3-Amino-isobutanoate [mitochondrion]
- VMH D_3AIBt: D-3-Amino-isobutanoate [cytosol] => D-3-Amino-isobutanoate [extracellular]
